Relations of Homo sapiens ITPR1 in PhosphoSitePlus, through Pathway Commons

ITPR1 has its phosphorylation controlled by CDK1 [PMID 16237118]; FYN [PMID 8633244, 14761954, 18056410].